Organism: Sodalis glossinidius (strain morsitans)

Member: Elongation factor P, gene efp (SG0309), UniProt Q2NW91
  Location: Cytoplasm
  Function: Involved in peptide bond synthesis. Alleviates ribosome stalling that occurs when 3 or more consecutive Pro residues or the sequence PPG is present in a protein, possibly by augmenting the peptidyl transferase activity of the ribosome. Modification of Lys-34 is required for alleviation.
  Evidence for the pathway: by sequence model

Pathway: polypeptide chain elongation (protein biosynthesis) in Sodalis glossinidius (strain morsitans).
